ADAMTS16: pathway-derived functional interactions
Reactome functional interaction network. Organism: Homo sapiens.

ADAMTS16 is acted on by [expression control] MYC.